Mechanisms involved in hepatocyte‐derived angiotensinogen (hepAGT) contributing to HFpEF
Loss of Hepatic Angiotensinogen Attenuates Diastolic Dysfunction in Heart Failure with Preserved Ejection Fraction. Zetao Heng, et al. Adv Sci (Weinh). 2025 Nov;12(43). PMC12631940, F8

Potential mechanisms involved in hepatocyte‐derived angiotensinogen (hepAGT) contributing to HFpEF. Both interventions (hepatic AGT deletion vs systemic AngII blockade) showed similar outcomes in terms of blood pressure, myocardial hypertrophy, heart weight, cardiac fibrosis, and cardiac inflammation. However, they exhibited divergent effects on myocardial microvascular density and myocardial diastolic function in HFpEF models, irrespective of sex. These findings suggested that hepatic AGT may regulate HFpEF pathogenesis through an AngII‐independent mechanism centered on microvascular angiogenesis. Liver‐derived AGT was internalized by LRP2 in cardiac endothelial cells, subsequently contributing to myocardial diastolic dysfunction by suppressing microvascular angiogenesis via inhibiting the GATA2/Pim3 pathway. This cartoon illustration represents an original creation by our team

Automatic matches of the figure's words to Homo sapiens gene names (unchecked): AGT, GATA2, PIM3, LRP2
Automatic matches of the figure's words to Mus musculus gene names (unchecked): Gata2, Pim3, Lrp2
